MNXR169061: reaction in the MetaNetX namespace

Reaction: UDP-N-acetyl-alpha-D-galactosamine (MNXM1100890) + a beta-D-Gal-(1->4)-beta-D-Glc-(1<->1)-Cer(d18:1(4E)) (MNXM1108011) = UDP (MNXM1102128) + a ganglioside GA2 (d18:1(4E)) (MNXM1104129)
Not balanced or not checked.

The same reaction in each source database:
- Rhea 47564: a beta-D-Gal-(1->4)-beta-D-Glc-(1<->1)-Cer(d18:1(4E)) + UDP-N-acetyl-alpha-D-galactosamine = a ganglioside GA2 (d18:1(4E)) + UDP + H(+)
